Functional roles, each with the reactions it catalyses.

Catalase (EC 1.11.1.6)
  2 H2O2 => 2 H2O + O2 (rxn00006)
Ferroxidase (EC 1.16.3.1)
  O2 + 4 H+ + 4 Fe+2 <=> 2 H2O + 4 Fe+3 (rxn00056)
Manganese superoxide dismutase (EC 1.15.1.1)
  2 H+ + 2 O2- => O2 + H2O2 (rxn00206)
Superoxide dismutase [Cu-Zn] precursor (EC 1.15.1.1)
  2 H+ + 2 O2- => O2 + H2O2 (rxn00206)
Superoxide dismutase [Fe] (EC 1.15.1.1)
  2 H+ + 2 O2- => O2 + H2O2 (rxn00206)
Superoxide dismutase [Mn] (EC 1.15.1.1)
  2 H+ + 2 O2- => O2 + H2O2 (rxn00206)

These steps belong to the SEED subsystem Oxidative stress.
Class: Stress Response > Oxidative stress